EC 2.4.2.10: orotate phosphoribosyltransferase (BRENDA) (part 2 of 3)
Reaction: orotidine 5'-phosphate + diphosphate = Orotate + 5-phospho-alpha-D-ribose 1-diphosphate

Kim, M.K.; Song, H.E.; Kim, Y.S.; Rho, S.H.; Im, Y.J.; Lee, J.H.; Kang, G.B.; Eom, S.H. Crystallization and preliminary X-ray crystallographic analysis of orotate phosphoribosyltransferase from Helicobacter pylori (2003), Mol. Cells, 15, 361-363.
Organisms: Helicobacter pylori

McClard, R.W.; Holets, E.A.; MacKinnon, A.L.; Witte, J.F. Half-of-sites binding of orotidine 5-phosphate and alpha-D-5-phosphorylribose 1-diphosphate to orotate phosphoribosyltransferase from Saccharomyces cerevisiae supports a novel variant of the Theorell-Chance mechanism with alternating site catalysis (2006), Biochemistry, 45, 5330-5342.
Organisms: Saccharomyces cerevisiae
Reaction and mechanism: orotidine 5'-phosphate + diphosphate = orotate + 5-phospho-alpha-D-ribose 1-diphosphate (reaction scheme, half-of-sites binding of orotidine 5-phosphate and alpha-D-5-phosphorylribose 1-diphosphate to the enzyme supports an alternative variant of the Theorell-Chance mechanism with alternating site catalysis, in addition to a ping-pong bi-bi kinetic mechanism, overview)
Natural substrates and products: orotidine 5-phosphate + diphosphate -> orotate + 5-phospho-alpha-D-ribose 1-diphosphate
Substrates and products: half-of-sites binding of orotidine 5-phosphate and alpha-D-5-phosphorylribose 1-diphosphate to the enzyme supports an alternative variant of the Theorell-Chance mechanism with alternating site catalysis, overview; orotidine 5-phosphate + diphosphate -> orotate + 5-phospho-alpha-D-ribose 1-diphosphate (the compounds bind very tightly to the enzyme in a Mg2+-dependent manner, overview; product: the compounds bind very tightly to the enzyme in a Mg2+-dependent manner, overview)
Metals and ions: Mg2+ (required for substrate binding)
KM: detailed kinetic analysis, isothermal titration calorimetry, the double Theorell-Chance mechanism yields a steady-state rate equation indistinguishable in form from the observed classical ping-pong bi-bi kinetics, steady-state kinetics, overview
Subunits: dimer (homodimer)
pH optimum: 7.8 (assay at)
Temperature optimum: 25 °C (assay at)
Names used: OPRTase

Sakurai, Y.; Sakamoto, K.; Sugimoto, Y.; Yoshida, I.; Masui, T.; Tonomura, S.; Inaba, K.; Shoji, M.; Nakamura, Y.; Uyama, I.; Komori, Y.; Ochiai, M.; Matsuura, S.; Tanaka, H.; Oka, T.; Fukushima, M. Orotate phosphoribosyltransferase levels measured by a newly established enzyme-linked immunosorbent assay in gastric carcinoma (2006), Cancer Sci., 97, 492-498.
Organisms: Homo sapiens
Natural substrates and products: 5-fluorouracil + 5-phospho-alpha-D-ribose 1-diphosphate -> 5-fluorouridine 5'-phosphate + diphosphate (the enzyme is involved in degradation of 5-fluorouracil being the key enzyme related to the first-step activation process of 5-fluorouracil, and possibly predicts chemosensitivity to 5-fluorouracil, overview)
Substrates and products: 5-fluorouracil + 5-phospho-alpha-D-ribose 1-diphosphate -> 5-fluorouridine 5'-phosphate + diphosphate
Metals and ions: Mg2+
Specific activity: ELISA assay method development and evaluation for enzyme detection and quantification in cancer tissue, overview
Source tissue: cholangioma cell; colonic cancer cell; gastric carcinoma cell; lung cancer cell; prostate cancer cell; uterine cancer cell
pH optimum: 8 (assay at)
Temperature optimum: 37 °C (assay at)
Names used: OPRT

Matsusaka, S.; Yamasaki, H.; Fukushima, M.; Wakabayashi, I. Upregulation of enzymes metabolizing 5-fluorouracil in colorectal cancer (2007), Chemotherapy, 53, 36-41.
Organisms: Homo sapiens
Natural substrates and products: 5-fluorouracil + 5-phospho-alpha-D-ribose 1-diphosphate -> 5-fluorouridine 5'-phosphate + diphosphate (the enzyme is involved in the metabolism of 5-fluorouracil, a chemotherapeutic drug in treatment of solid cancers, major pathways of 5-fluorouracil metabolism, overview)
Substrates and products: 5-fluorouracil + 5-phospho-alpha-D-ribose 1-diphosphate -> 5-fluorouridine 5'-phosphate + diphosphate
Metals and ions: Mg2+ (required)
Source tissue: the enzyme expression is increased in tumor tissue compared to non-tumor tissue
pH optimum: 7.6 (assay at)
Names used: OPRT

Ichikawa, W.; Takahashi, T.; Suto, K.; Sasaki, Y.; Hirayama, R. Orotate phosphoribosyltransferase gene polymorphism predicts toxicity in patients treated with bolus 5-fluorouracil regimen (2006), Clin. Cancer Res., 12, 3928-3934.
Organisms: Homo sapiens
Natural substrates and products: 5-fluorouracil + 5-phospho-alpha-D-ribose 1-diphosphate -> 5-fluorouridine 5'-phosphate + diphosphate
Source tissue: colon (mucosa)
Variants: G213A (OPRT, the gene polymorphism predicts toxicity in patients treated with bolus 5-fluorouracil regimen, the Ala allele in the enzyme G213A polymorphism and the two tandem repeats in the TYMS promoter polymorphism are associated with grade 3 to 4 neutropenia and diarrhea, distribution in 69 patients samples, genotyping, relationship between OPRT mRNA expression and the OPRT G213A polymorphism, overview)

Ochiai, T.; Nishimura, K.; Noguchi, H.; Kitajima, M.; Tsukada, A.; Watanabe, E.; Nagaoka, I.; Futagawa, S. Prognostic impact of orotate phosphoribosyl transferase among 5-fluorouracil metabolic enzymes in resectable colorectal cancers treated by oral 5-fluorouracil-based adjuvant chemotherapy (2006), Int. J. Cancer, 118, 3084-3088.
Organisms: Homo sapiens
Natural substrates and products: 5-fluorouracil + 5-phospho-alpha-D-ribose 1-diphosphate -> 5-fluorouridine 5'-phosphate + diphosphate (the enzyme is involved in the de novo biosynthesis of pyrimidine nucleotides, main enzyme involved in phosphoribosylation of 5-fluorouracil, an essential step that leads to tumor growth inhibition); the enzyme is associated with thymidylate synthase and dihydropyrimidine dehydrogenase in resectable colorectal cancer, overview, prognostic impact of the enzyme among 5-fluorouracil metabolic enzymes in resectable colorectal cancers treated by oral 5-fluorouracil-based adjuvant chemotherapy, overview
Substrates and products: 5-fluorouracil + 5-phospho-alpha-D-ribose 1-diphosphate -> 5-fluorouridine 5'-phosphate + diphosphate
Metals and ions: Mg2+
Source tissue: colon; colonic cancer cell (in resectable colorectal cancer)
pH optimum: 7.5 (assay at)
Application: diagnostics (OPRT activity in tumor tissue is a predictor of prognosis in resectable CRC patients treated by oral 5-fluorouracil-based adjuvant chemotherapy, and is useful to pick-up high risk patients independent from known prognosis factors)
Names used: OPRT; orotate phosphoribosyl transferase

Kawai, K.; Watabe, S.; Matsuda, M.; Sakamoto, K.; Kamano, T. Correlation between expression of orotate phosphoribosyl transferase and 5-fluorouracil sensitivity, as measured by apoptosis index in colorectal cancer tissue (2005), Int. J. Gastrointest. Cancer, 35, 197-203.
Organisms: Homo sapiens
Natural substrates and products: 5-fluorouracil + 5-phospho-alpha-D-ribose 1-diphosphate -> 5-fluorouridine 5'-phosphate + diphosphate; the enzyme expression is weakly correlated to 5-fluorouracil sensitivity and apoptotic cell rate, overview
Specific activity: enzyme expression rate in tumor tissue with or without treatment with 5-fluorouracil
Source tissue: colonic cancer cell (colorectal cancer tissue)
Names used: OPRT

Oeda, M.; Yoshida, K.; Sanada, Y.; Wada, Y.; Suzuki, T.; Mizuiri, H.; Konishi, K.; Shigematsu, H.; Tanabe, K.; Fukushima, M. The expression profiles of orotate phosphoribosyltransferase and dihydropyrimidine dehydrogenase in gastric cancer and their clinical significance (2006), Oncol. Rep., 16, 1165-1172.
Organisms: Homo sapiens
Natural substrates and products: 5-fluorouracil + 5-phospho-alpha-D-ribose 1-diphosphate -> 5-fluorouridine 5'-phosphate + diphosphate (the activating OPRT and its antagonist the catabolizing dihydropyrimidine dehydrogenase play important roles in 5-fluorouracil metabolism, overview)
Substrates and products: 5-fluorouracil + 5-phospho-alpha-D-ribose 1-diphosphate -> 5-fluorouridine 5'-phosphate + diphosphate
Source tissue: gastric cancer cell (221 specimen, expression profile of the enzyme and its antagonist dihydropyrimidine dehydrogenase both active in 5-fluorouracil metabolism, the enzyme expression levels correlate, overview)
Application: diagnostics (OPRT and DPD are valuable prognostic markers in gastric cancer)

Taomoto, J.; Yoshida, K.; Wada, Y.; Tanabe, K.; Konishi, K.; Tahara, H.; Fukushima, M. Overexpression of the orotate phosphoribosyl-transferase gene enhances the effect of 5-fluorouracil on gastric cancer cell lines (2006), Oncology, 70, 458-464.
Organisms: Homo sapiens
Natural substrates and products: 5-fluorouracil + 5-phospho-alpha-D-ribose 1-diphosphate -> 5-fluorouridine 5'-phosphate + diphosphate
Specific activity: 0.0000045 µmol/min/mg (untransfected TMK-1 cells); 0.000009 µmol/min/mg (untransfected MKN-45 cells); 0.000072 µmol/min/mg (transfected MKN-45-OPRT cells); 0.000172 µmol/min/mg (transfected TMK-OPRT cells)
Source tissue: gastric cancer cell; MKN-45 cell (gastric cancer cell line with low baseline expression levels of OPRT); TMK-1 cell (gastric cancer cell line with low baseline expression levels of OPRT)
Subunits: x * 52000, SDS-PAGE
Molecular weight: 52000 Da (x * 52000, SDS-PAGE)
pH optimum: 7.4 (assay at)
Cloning: OPRT, stable overexpression in the gastric cancer cell lines TMK-1 and MKN-45, enhancing the effect of 5-fluorouracil on the cells, transfected cells show a similar growth curve as the wild-type parent cells, while the drug sensitivity is increased compared to the untransfected cells, overview
Names used: OPRT

Sanada, Y.; Yoshida, K.; Ohara, M.; Tsutani, Y. Expression of orotate phosphoribosyltransferase (OPRT) in hepatobiliary and pancreatic carcinoma (2007), Pathol. Oncol. Res., 13, 105-113.
Organisms: Homo sapiens
Substrates and products: 5-fluorouracil + 5-phospho-alpha-D-ribose 1-diphosphate -> 5-fluorouridine 5'-phosphate + diphosphate
Localisation: cytoplasm
Source tissue: gall bladder cancer cell (in gallbladder carcinoma, mucosal neoplastic epithelium shows dense cytoplasmic expression but expression is absent in the deeply invasive lesions); gall bladder carcinoma cell (mucosal neoplastic epithelium, granular expression); hepatobiliary carcinoma cell; hepatocellular carcinoma cell; hepatoma cell (OPRT is involved in early events of invasion of hepatocellular carcinoma cells); expression analysis in carcinoma cell lines, no expression in pancreatic ducts and PanIN-1A cells, overview; pancreatic cancer cell (OPRT is involved in early events of pancreatic carcinogenesis); pancreatic carcinoma cell
Names used: OPRT

Tokunaga, Y.; Sasaki, H.; Saito, T. Clinical role of orotate phosphoribosyl transferase and dihydropyrimidine dehydrogenase in colorectal cancer treated with postoperative fluoropyrimidine (2007), Surgery, 141, 346-353.
Organisms: Homo sapiens
Natural substrates and products: 5-fluorouracil + 5-phospho-alpha-D-ribose 1-diphosphate -> 5-fluorouridine 5'-phosphate + diphosphate (essential enzyme for activation of 5-fluorouracil and its derivatives); relationship between OPRT, antagonizing dihydropyrimidine dehydrogenase, and clinicopathologic features in cancer and treatment with 5-fluorouracil, relation of patients survival and enzyme activities after surgery, detailed overview
Substrates and products: 5-fluorouracil + 5-phospho-alpha-D-ribose 1-diphosphate -> 5-fluorouridine 5'-phosphate + diphosphate
Source tissue: colonic cancer cell (colorectal cancer, 150 patients with cancer at different stages, stage-related enzyme expression level, overview); colorectal cancer cell; lymph node cancer cell
Application: medicine (OPRT expression is negatively associated with colorectal cancer progression)
Names used: OPRT; orotate phosphoribosyl transferase

Santiago, M.F.; West, T.P. Control of pyrimidine formation in Pseudomonas putida ATCC 17536 (2002), Can. J. Microbiol., 48, 1076-1081.
Organisms: Pseudomonas putida
Protein: strain ATCC 17536. When grown on glucose as carbon source, supplementation with orotic acid significantly decreases orotate phosphoribosyltransferase and orotidine 5'-monophoshate decarboxylase activities. In a strain deficient for dihydroorotase activity, orotic acid induces both phosphoribosyltransferase and orotidine 5'-monophoshate decarboxylase activites
Inhibitors (-): Orotic acid (when grown on glucose as carbon source, supplementation with orotic acid significantly decreases orotate phosphoribosyltransferase and orotidine 5'-monophoshate decarboxylase activities. In a strain deficient for dihydroorotase activity, orotic acid induces both phosphoribosyltransferase and orotidine 5'-monophoshate decarboxylase activites)

Ogiuchi, Y.; Maruoka, Y.; Ando, T.; Kobayashi, M.; Ogiuchi, H. Thymidylate synthase, thymidine phosphorylase and orotate phosphoribosyl transferase levels as predictive factors of chemotherapy in oral squamous cell carcinoma (2008), Acta Histochem. Cytochem., 41, 39-46.
Organisms: Homo sapiens
Substrates and products: orotate + 5-phospho-alpha-D-ribose 1-diphosphate -> orotidine 5'-phosphate + diphosphate
Source tissue: oral squamous cell carcinoma cell
Names used: OPRT; orotate phosphoribosyl transferase

Sakamoto, E.; Nagase, H.; Kobunai, T.; Oie, S.; Oka, T.; Fukushima, M.; Oka, T. Orotate phosphoribosyltransferase expression level in tumors is a potential determinant of the efficacy of 5-fluorouracil (2007), Biochem. Biophys. Res. Commun., 363, 216-222.
Organisms: Homo sapiens
Substrates and products: orotate + 5-phospho-alpha-D-ribose 1-diphosphate -> orotidine 5'-phosphate + diphosphate
Source tissue: NCI-60 cell panel
Application: medicine (the OPRT mRNA level is positively correlated with the 5-fluorouracil efficacy in antitumor therapy)
Names used: OPRT; orotidine 5'-monophosphate pyrophosphorylase

Gonzalez-Segura, L.; Witte, J.F.; McClard, R.W.; Hurley, T.D. Ternary complex formation and induced asymmetry in orotate phosphoribosyltransferase (2007), Biochemistry, 46, 14075-14086.
Organisms: Saccharomyces cerevisiae
Protein: URA5 (P13298)
Substrates and products: orotate + 5-phospho-alpha-D-ribose 1-diphosphate -> orotidine 5'-phosphate + diphosphate
Metals and ions: Mg2+ (Mg2+-dependent activity)
KM: 0.004 mM for orotidine 5'-phosphate (wild type enzyme); 0.007 mM for orotidine 5'-phosphate (mutant enzyme D131A); 0.007 mM for orotidine 5'-phosphate (mutant enzyme D132A); 0.01 mM for orotidine 5'-phosphate (mutant enzyme D131A/D132A); 0.041 mM for 5-phospho-alpha-D-ribose 1-diphosphate (wild type enzyme); 0.043 mM for 5-phospho-alpha-D-ribose 1-diphosphate (mutant enzyme D131A); 0.086 mM for 5-phospho-alpha-D-ribose 1-diphosphate (mutant enzyme D131A/D132A); 0.12 mM for 5-phospho-alpha-D-ribose 1-diphosphate (mutant enzyme D132A)
Specific activity: 3-8 µmol/min/mg (wild type enzyme)
Variants: D131A (severly reduced activity); D131A/D132A (severly reduced activity); D132A (severly reduced activity)
Subunits: homodimer (x-ray crystallography)
Crystal structure: sitting drop vapour diffusion method, the apoenzyme is crystallized in 100 mM Tris-HCl, pH 7.4, 0.2 M magnesium acetate, and 26% (w/v) PEG 6000, crystals of OPRTase in complex with substrates (5.0 mM 5-phospho-alpha-D-ribose 1-diphosphate and 5.0 mM orotate) or product (5.0 mM orotidine 5'-phosphate) are grown in 100 mM sodium acetate, pH 4.6, 0.14 M ammonium acetate, and 38% (w/v) PEG 4000, crystals of the OMP complex are grown from solutions containing 100 mM Tris HCl, pH 7.4, 0.08 M magnesium acetate, and 28% (w/v) PEG 6000
Cloning: mutants are expressed in Escherichia coli strain CS101-4UI
Names used: OPRTase

Ishikawa, M.; Miyauchi, T.; Kashiwagi, Y. Clinical implications of thymidylate synthetase, dihydropyrimidine dehydrogenase and orotate phosphoribosyl transferase activity levels in colorectal carcinoma following radical resection and administration of adjuvant 5-FU chemotherapy (2008), BMC Cancer, 8, 188.
Organisms: Homo sapiens
Substrates and products: orotate + 5-phospho-alpha-D-ribose 1-diphosphate -> orotidine 5'-phosphate + diphosphate
Source tissue: colorectal cancer cell (Dukes B and C colorectal carcinoma cells)
Application: medicine (OPRT activity is significantly lower in tumors with lymph node metastasis than in tumors lacking lymph node metastasis, thus OPRT activity level in tumor tissue may be an important prognostic factor for survival in Dukes B and C colorectal carcinoma cells with radical resection and adjuvant chemotherapy with orally administered tegafur/uracil)
Names used: OPRT; orotidine 5'-monophosphate pyrophosphorylase

Kai, K.; Kitajima, Y.; Hiraki, M.; Satoh, S.; Tanaka, M.; Nakafusa, Y.; Tokunaga, O.; Miyazaki, K. Quantitative double-fluorescence immunohistochemistry (qDFIHC), a novel technology to assess protein expression: a pilot study analyzing 5-FU sensitive markers thymidylate synthase, dihydropyrimidine dehydrogenase and orotate phosphoribosyl transferases in gastric cancer tissue specimens (2007), Cancer Lett., 258, 45-54.
Organisms: Homo sapiens
Source tissue: gastric cancer cell
Names used: OPRT; orotate phosphoribosyl transferase

Sakurai, Y.; Kamoshida, S.; Furuta, S.; Sunagawa, R.; Inaba, K.; Isogaki, J.; Komori, Y.; Uyama, I.; Tsutsumi, Y. Levels and expressions of orotate phosphoribosyltransferase in gastric carcinoma and normal gastric mucosa tissues (2007), Gastric Cancer, 10, 234-240.
Organisms: Homo sapiens
Source tissue: gastric cancer cell (OPRT levels are high in well differentiated and localized gastric carcinomas and are significantly higher in gastric carcinoma tissue than in normal gastric mucosa); gastric mucosa
Names used: OPRT; orotidine 5'-monophosphate pyrophosphorylase

Miyake, K.; Imura, S.; Yoshizumi, T.; Ikemoto, T.; Morine, Y.; Shimada, M. Role of thymidine phosphorylase and orotate phosphoribosyltransferase mRNA expression and its ratio to dihydropyrimidine dehydrogenase in the prognosis and clinicopathological features of patients with pancreatic cancer (2007), Int. J. Clin. Oncol., 12, 111-119.
Organisms: Homo sapiens
Substrates and products: orotate + 5-phospho-alpha-D-ribose 1-diphosphate -> orotidine 5'-phosphate + diphosphate
Localisation: cytoplasm
Source tissue: pancreatic cancer cell
Names used: OPRT

Wang, X.; Ma, C.; Wang, X.; Xu, P. Orotate phosphoribosyltransferase from Corynebacterium ammoniagenes lacking a conserved lysine (2007), J. Bacteriol., 189, 9030-9036.
Organisms: Corynebacterium ammoniagenes
Protein: strain ATCC 6872
Substrates and products: orotate + 5-phospho-alpha-D-ribose 1-diphosphate <=> orotidine 5'-phosphate + diphosphate
Metals and ions: Mg2+ (Mg2+ is necessary for the activity of the enzyme and can be substituted for by Mn2+ and Co2+)
KM: 0.033 mM for Orotate; 0.036 mM for diphosphate; 0.045 mM for orotidine 5'-phosphate; 0.064 mM for 5-phospho-alpha-D-ribose 1-diphosphate
Specific activity: 24 µmol/min/mg (recombinant enzyme from crude cell extract, in the presence of Mg2+); 71 µmol/min/mg (recombinant enzyme after 17fold purification, in the presence of Co2+); 225 µmol/min/mg (recombinant enzyme after 17fold purification, in the presence of Mn2+); 423 µmol/min/mg (recombinant enzyme after 17fold purification, in the presence of Mg2+)
Subunits: homodimer (2 * 21300, SDS-PAGE)
Molecular weight: 21300 Da (2 * 21300, SDS-PAGE); 45400 Da (native enzyme, gel filtration)
pH optimum: 5.5-6.5 (reverse (pyrophosphorolysis) reaction); 10.5-11.5 (forward (phosphoribosyl transfer) reaction)
pI: 5.4 (predicted from amino acid sequence)
Thermal stability: 50 °C (OPRTase activity decreases with the increase in incubation temperature and more than 50% of the activity is lost upon incubation at 50°C for 30 min)
Storage: 4°C, 50 mM Tris-HCl, 2 mM EDTA, 2 mM mercaptoethanol, pH 6.4, several months, no apparent loss of activity
Cloning: expressed in Escherichia coli DH5alpha cells
Purification: ammonium sulfate precipitation, DEAE-Sepharose Fast Flow column chromatography, and Superdex-75 gel filtration
Names used: OPRTase

Nio, Y.; Toga, T.; Maruyama, R.; Fukushima, M. Expression of orotate phosphoribosyl transferase in human pancreatic cancer: implication for the efficacy of uracil and tegafur-based adjuvant chemotherapy (2007), Oncol. Rep., 18, 59-64.
Organisms: Homo sapiens
Substrates and products: 5-fluorouracil + 5-phospho-alpha-D-ribose 1-diphosphate -> 5-fluorouridine 5'-phosphate + diphosphate
Source tissue: pancreatic cancer cell
Application: medicine (the expression of OPRT may be useful to predict the response to adjuvant chemotherapy with 5-fluorouracil in human pancreatic cancer)
Names used: OPRT

Zhang, Y.; Luo, M.; Schramm, V.L. Transition states of Plasmodium falciparum and human orotate phosphoribosyltransferases (2009), J. Am. Chem. Soc., 131, 4685-4694.
Organisms: Homo sapiens, Plasmodium falciparum
Substrates and products: orotate + 5-phospho-alpha-D-ribose 1-diphosphate -> orotidine 5'-phosphate + diphosphate [Homo sapiens, Plasmodium falciparum]; orotidine 5'-phosphate + diphosphate -> orotate + 5-phospho-alpha-D-ribose 1-diphosphate [Homo sapiens, Plasmodium falciparum]; orotidine 5'-phosphate + phosphonoacetic acid -> ? [Homo sapiens, Plasmodium falciparum]
Metals and ions: Mg2+ [Homo sapiens, Plasmodium falciparum]
Inhibitors (-): p-nitrophenyl beta-D-ribose [Homo sapiens, Plasmodium falciparum]; p-nitrophenyl beta-D-ribose 5'-phosphate (competitive inhibitor against orotidine 5'-phosphate) [Homo sapiens, Plasmodium falciparum]
Ki: 0.00004 mM for p-nitrophenyl beta-D-ribose 5'-phosphate (in the presence of orotidine 5'-phosphate, at 25°C, 50 mM Tris-HCl, pH 8.0, 5 mM MgCl2) [Plasmodium falciparum]; 0.000041 mM for p-nitrophenyl beta-D-ribose 5'-phosphate (in the presence of orotidine 5'-phosphate, at 25°C, 50 mM Tris-HCl, pH 8.0, 5 mM MgCl2) [Homo sapiens]; 0.000121 mM for p-nitrophenyl beta-D-ribose (in the presence of orotidine 5'-phosphate, at 25°C, 50 mM Tris-HCl, pH 8.0, 5 mM MgCl2) [Homo sapiens]; 0.000188 mM for p-nitrophenyl beta-D-ribose (in the presence of orotidine 5'-phosphate, at 25°C, 50 mM Tris-HCl, pH 8.0, 5 mM MgCl2) [Plasmodium falciparum]
KM: 0.00155 mM for orotidine 5'-phosphate (in the presence of 1 mM diphosphate, at 25°C, 50 mM Tris-HCl, pH 8.0, 5 mM MgCl2) [Homo sapiens]; 0.00214 mM for orotidine 5'-phosphate (in the presence of 20 mM phosphonoacetic acid, at 25°C, 50 mM Tris-HCl, pH 8.0, 5 mM MgCl2) [Homo sapiens]; 0.0029 mM for orotidine 5'-phosphate (in the presence of 20 mM phosphonoacetic acid, at 25°C, 50 mM Tris-HCl, pH 8.0, 5 mM MgCl2) [Plasmodium falciparum]; 0.00373 mM for orotidine 5'-phosphate (in the presence of 1 mM diphosphate, at 25°C, 50 mM Tris-HCl, pH 8.0, 5 mM MgCl2) [Plasmodium falciparum]; 0.091 mM for Orotidine [Homo sapiens]; 0.096 mM for Orotidine [Plasmodium falciparum]; 1.59 mM for Phosphonoacetic acid [Plasmodium falciparum]; 3.84 mM for Phosphonoacetic acid [Homo sapiens]
kcat: 0.014 s-1 for orotidine 5'-phosphate (in the presence of 20 mM phosphonoacetic acid, at 25°C, 50 mM Tris-HCl, pH 8.0, 5 mM MgCl2) [Plasmodium falciparum]; 0.017 s-1 for Phosphonoacetic acid [Homo sapiens]; 0.017 s-1 for orotidine 5'-phosphate (in the presence of 20 mM phosphonoacetic acid, at 25°C, 50 mM Tris-HCl, pH 8.0, 5 mM MgCl2) [Homo sapiens]; 0.023 s-1 for Phosphonoacetic acid [Plasmodium falciparum]; 0.024 s-1 for Orotidine [Homo sapiens]; 0.042 s-1 for Orotidine [Plasmodium falciparum]; 0.1 s-1 for orotidine 5'-phosphate (in the presence of 1 mM diphosphate, at 25°C, 50 mM Tris-HCl, pH 8.0, 5 mM MgCl2) [Homo sapiens]; 1.96 s-1 for orotidine 5'-phosphate (in the presence of 1 mM diphosphate, at 25°C, 50 mM Tris-HCl, pH 8.0, 5 mM MgCl2) [Plasmodium falciparum]
kcat/KM: 4.8 mM-1 s-1 for orotidine 5'-phosphate (in the presence of 20 mM phosphonoacetic acid, at 25°C, 50 mM Tris-HCl, pH 8.0, 5 mM MgCl2) [Plasmodium falciparum]; 7.9 mM-1 s-1 for orotidine 5'-phosphate (in the presence of 20 mM phosphonoacetic acid, at 25°C, 50 mM Tris-HCl, pH 8.0, 5 mM MgCl2) [Homo sapiens]; 65 mM-1 s-1 for orotidine 5'-phosphate (in the presence of 1 mM diphosphate, at 25°C, 50 mM Tris-HCl, pH 8.0, 5 mM MgCl2) [Homo sapiens]; 530 mM-1 s-1 for orotidine 5'-phosphate (in the presence of 1 mM diphosphate, at 25°C, 50 mM Tris-HCl, pH 8.0, 5 mM MgCl2) [Plasmodium falciparum]
Cloning: expressed from pDEST14-OPRT in Escherichia coli BL21-AI competent cells [Homo sapiens]; into the pDONR221 vector, expressed from pDEST14-OPRT in Escherichia coli BL21-AI competent cells [Plasmodium falciparum]
Purification: Ni2+ affinity column [Homo sapiens, Plasmodium falciparum]
Names used: OPRT [Homo sapiens, Plasmodium falciparum]

Sanada, Y.; Yoshida, K.; Hihara, J.; Okada, M. Expression of orotate phosphoribosyltransferase in colorectal carcinoma: an immunohistochemical analysis in several components of neoplastic lesions (2008), Oncol. Rep., 20, 1005-1011.
Organisms: Homo sapiens
Expression: down-regulated (non-cancerous components do not express OPRT); up-regulated (lexpression of OPRT in mucosal carcinoma components, in infiltrative components, in lymphovascularly invasive lesions and in metastatic lymph nodes. No significant correlation between OPRT expression and cancer stage, T-grade or N-grade, but OPRT expression correlates positively with the presence of lymphovascular invasion. OPRT is diffusely expressed to a greater extent, especially in the tumor cells adjacent to the infiltrative margin)
Localisation: cytoplasm; nucleus (in metastatic lymph nodes and lymphovascularly invasive lesions)
Source tissue: epithelium (in normal non-neoplastic colorectal epithelium, granular staining is observed only in the crypt); in mucosal carcinoma lesions frequency of OPRT expression is 32.1%, in infiltrative lesions frequency of OPRT expression is 69.8%. In lymphovascularly invasive lesions frequency of OPRT expression is 88.2% and in metastatic lymph nodes frequency of OPRT expression is 88.8%
Names used: OPRT

Tsutani, Y.; Yoshida, K.; Sanada, Y.; Wada, Y.; Konishi, K.; Fukushima, M.; Okada, M. Decreased orotate phosphoribosyltransferase activity produces 5-fluorouracil resistance in a human gastric cancer cell line (2008), Oncol. Rep., 20, 1545-1551.
Organisms: Homo sapiens
Substrates and products: 5-fluorouracil + 5-phospho-alpha-D-ribose 1-diphosphate -> 5-fluorouridine 5'-phosphate + diphosphate
Function: malfunction (decreased activity of OPRT plays an important role in the acquired resistance of gastric cancer cells towards 5-fluorouracil. OPRT-knockout MKN-45 parent cells using small interfering RNA demonstrate 15.8fold increased resistance to 5-fluorouracil compared to the control cell)
Expression: down-regulated (mRNA expression of OPRT is markedly decreased to 12.4% and activity to 46.9% in the 5-fluorouracil resistant MKN-45/F2R cell line compared to the MKN-45 parent cell line. OPRT gene expression is markedly decreased to 14.4% when down-regulated by siRNA)
Source tissue: MKN-45 cell (parent gastric cancer cell line); MKN-45/F2R cell, 5-fluorouracil resistant gastric cancer cell line
Molecular weight: 52000 Da (Western blot analyis)
Names used: OPRT

Tanaka, T.; Kawashima, H.; Matsumura, K.; Yamashita-Hosono, T.; Yoshimura, R.; Kuratsukuri, K.; Harimoto, K.; Nakatani, T. Overexpression of orotate phosphoribosyl transferase in hormone-refractory prostate cancer (2009), Oncol. Rep., 21, 33-37.
Organisms: Homo sapiens
Expression: down-regulated (low expression in normal prostate gland tissue); up-regulated (strong expression of OPRT in prostate cancer cells, significant correlation between OPRT mRNA expression levels and the tumor pathological grade. The OPRT/dihydropyrimidine dehydrogenase expression ratio in the HRPC group is significantly higher than that in the low grade HSPC group)
Source tissue: prostate gland (normal tissue, hormone-sensitive prostate cancer (HSPC) or hormonerefractory prostate cancer (HRPC) tissue)
Names used: OPRT

Liu, C.; Xu, R.; Gao, Z.; Xu, J.; Hou, H.; Li, L.; She, Z.; Li, L.; Su, X.; Liu, P.; Dong, Y. Structure of orotate phosphoribosyltransferase from the caries pathogen Streptococcus mutans (2010), Acta Crystallogr. Sect. F, 66, 498-502.
Organisms: Streptococcus mutans
Protein: pyrE (Q8DTV2)
Subunits: homodimer (2 * 27000, SDS-PAGE, gel filtration)
Molecular weight: 27000 Da (2 * 27000, SDS-PAGE, gel filtration)
Crystal structure: hanging-grop vapour-diffusion method, 2.3 M ammonium sulfate, pH 8.6
Cloning: His-tagged protein expressed in Escherichia coli BL21(DE3)
Purification: immobilized metal ion affinity chromatography (Ni2+), gel filtration
Names used: OPRTase; orotate phosphoribosyltransferase

Takashima, Y.; Mizohata, E.; Tokuoka, K.; Krungkrai, S.; Kusakari, Y.; Konishi, S.; Satoh, A.; Matsumura, H.; Krungkrai, J.; Horii, T.; Inoue, T. Crystallization and preliminary X-ray diffraction analysis of orotate phosphoribosyltransferase from the human malaria parasite Plasmodium falciparum (2012), Acta Crystallogr. Sect. F, 68, 244-246.
Organisms: Plasmodium falciparum
Substrates and products: orotate + 5-alpha-D-phosphorylribose 1-diphosphate -> diphosphate + orotidine 5'-phosphate
Metals and ions: Mg2+
Crystal structure: sitting-drop vapour-diffusion method, polyethylene glycol 300
Cloning: His-tagged protein expressed in Escherichia coli BL21(DE3), gel filtration
Purification: immobilized metal ion affinity chromatography (Ni2+)
Names used: orotate phosphoribosyltransferase

Zhang, Y.; Schramm, V. Ground-state destabilization in orotate phosphoribosyltransferases by binding isotope effects (2011), Biochemistry, 50, 4813-4818.
Organisms: Homo sapiens, Plasmodium falciparum
Substrates and products: orotidine + diphosphate <=> orotate + alpha-D-ribose 1-diphosphate [Homo sapiens, Plasmodium falciparum]; orotidine 5'-phosphate + diphosphate <=> orotate + 5-phospho-alpha-D-ribose 1-diphosphate [Homo sapiens, Plasmodium falciparum]
Inhibitors (-): sulfate (competitive to diphosphate) [Homo sapiens, Plasmodium falciparum]
Ki: 2.7 mM for sulfate (orotidine 5'-phosphate as substrate, pH not specified in the publication, temperature not specified in the publication) [Plasmodium falciparum]; 3.1 mM for sulfate (orotidine 5'-phosphate as substrate, pH not specified in the publication, temperature not specified in the publication) [Plasmodium falciparum]; 10.8 mM for sulfate (orotidine 5'-phosphate as substrate, pH not specified in the publication, temperature not specified in the publication) [Homo sapiens]; 17.6 mM for sulfate (orotidine 5'-phosphate as substrate, pH not specified in the publication, temperature not specified in the publication) [Homo sapiens]
KM: 0.0016 mM for orotidine 5'-phosphate (pH not specified in the publication, temperature not specified in the publication) [Homo sapiens]; 0.0037 mM for orotidine 5'-phosphate (pH not specified in the publication, temperature not specified in the publication) [Plasmodium falciparum]; 0.091 mM for Orotidine (pH not specified in the publication, temperature not specified in the publication) [Homo sapiens]; 0.096 mM for Orotidine (pH not specified in the publication, temperature not specified in the publication) [Plasmodium falciparum]
Cloning: expressed in Escherichia coli [Homo sapiens, Plasmodium falciparum]
Names used: orotate phosphoribosyltransferase [Homo sapiens, Plasmodium falciparum]

Hansen, M.; Harris, R.; Barr, E.; Cheng, H.; Girvin, M.; Grubmeyer, C. Backbone 1H, 13C, 15N NMR assignments of yeast OMP synthase in unliganded form and in complex with orotidine 5'-monophosphate (2014), Biomol. NMR Assign., 8, 103-108.
Organisms: Saccharomyces cerevisiae
Substrates and products: orotate + 5-phospho-alpha-D-ribose 1-diphosphate <=> orotidine 5'-phosphate + diphosphate
Metals and ions: Mg2+
Subunits: homodimer
Molecular weight: 49000 Da
Cloning: His-tagged protein expressed in Escherichia coli BL21(DE3)
Purification: immobilized metal ion affinity chromatography (Co2+), His-tag cleavage (TEV protease), immobilized metal ion affinity chromatography (Co2+)
Names used: OMP synthase; orotate phosphoribosyltransferase; type I phosphoribosyltransferase